activation of CCAAT/enhancer-binding protein alpha leads to increased adipogenesis
Key event relationship 1611, AOP-Wiki
Upstream event: activation of CCAAT/enhancer-binding protein alpha
Downstream event: increased adipogenesis

Part of:
- Epigenetic modification of PPARG leading to adipogenesis (AOP 72)